Inositol Phosphate Metabolism in Homo sapiens
Subsystem of Bordbar2011_TissueSpecific-Hepatocyte_MetabolicNetwork (BioModels MODEL1111070001), a genome-scale metabolic model of Homo sapiens. It holds 2 reactions and 3 genes.

reaction | equation | compartment | EC | gene rule | PMID
myo-Inositol-1-phosphate synthase | D-Glucose 6-phosphate → 1D-myo-Inositol 1-phosphate | cytoplasm | 5.5.1.4 | NM_016368.3 | -
myo-inositol 1-phosphatase | H2O + 1D-myo-Inositol 1-phosphate → myo-Inositol + Phosphate | cytoplasm | 3.1.3.25 | NM_005536.2 or NM_014214.1 | -

Genes: NM_005536.2, NM_014214.1, NM_016368.3